Developmental stages of chimeric antigen receptors
Enhancing the Efficacy of CAR T Cells in the Tumor Microenvironment of Pancreatic Cancer. Janina Henze, et al. Cancers (Basel). 2020 Jun;12(6):1389. PMC7353070, F3

Developmental stages of chimeric antigen receptors. The first double chain chimeric receptors were engineered to customize the variable T cell receptor (TCR) domain by using VH and VL chains of antibodies (orange and bright blue boxes) fused to the constant regions of the TCR α- and β-chains (green and blue boxes). They mimicked the TCR in appearance and functionality. Activation relies on association with intracellular CD3ζ (yellow boxes), CD3γ, CD3δ, and CD3ε chains (purple boxes). The first generation of CARs combined the antigen recognizing scFv directly with the CD3ζ-signalling domain in one construct overcoming expression difficulties by the tremendous construct length of double chain chimeric receptors. Cytotoxicity, proliferation, cytokine secretion, and persistence of CARs were increased in second and third generation CARs by the addition of further costimulatory domains (CS1 and CS2) such as CD27, CD28, CD134, or 4-1BB. Introduction of T cell redirected for universal cytokine-mediated killing (TRUCKs) or fourth generation CARs increased the flexibility in CAR design for specific challenges even further, enabling local expression of cytokines such as IL-12, which are toxic in high concentrations. Fifth generation CARs, as fourth generation CARs, are based on second generation CARs. The individual antigen response is complemented by activation of intracellular domains of cytokines (dark blue box) e.g., IL-2Rβ, which induced signal transduction in the STAT3/5 pathway. Another group of artificial antigen receptors, gaining increased interest in recent years, are synNotch receptors. These receptors use the cleavage process after Delta-Notch binding and enable an unlimited variety of responses (green box) after target recognition such as cell fate determination with transcription factors and expression of selected cytokines or therapeutic antibodies. In this way, they bring the potential of immune cells as “living drugs” a big step forward.
